Malondialdehyde (part 9 of 14)
Rattus norvegicus, Comparative Toxicogenomics Database, MeSH D008315

- [Cadmium results in increased lipid oxidation] which results in increased abundance of Malondialdehyde, in Parotid Gland (PMID 39522715)
- [Cadmium results in increased lipid oxidation] which results in increased abundance of Malondialdehyde, in Kidney Tubules, Proximal, Cells, Cultured, Intracellular Space (PMID 38255838)
- caffeic acid inhibits the reaction [[Valproic Acid results in increased lipid oxidation] which results in increased abundance of Malondialdehyde], in Kidney (PMID 29968957)
- caffeic acid phenethyl ester inhibits the reaction [[Carrageenan results in increased lipid oxidation] which results in increased abundance of Malondialdehyde], in Foot (PMID 34789018)
- caffeic acid phenethyl ester inhibits the reaction [[Dexamethasone results in increased lipid oxidation] which results in increased abundance of Malondialdehyde], in Femur (PMID 28363435)
- Caffeine inhibits the reaction [[Cadmium results in increased lipid oxidation] which results in increased abundance of Malondialdehyde], in Testis (PMID 33372294)
- [Caffeine promotes the reaction [potassium bromate results in increased lipid oxidation]] which results in increased abundance of Malondialdehyde, in Kidney (PMID 37865952)
- [Caffeine results in increased lipid oxidation] which results in increased abundance of Malondialdehyde, in Kidney (PMID 37865952)
- Calcitriol inhibits the reaction [[Theophylline results in increased lipid oxidation] which results in increased abundance of Malondialdehyde], in Skull, Osteoblasts, Cells, Cultured (PMID 26851681)
- Calcium Chloride inhibits the reaction [[[Flavin Mononucleotide co-treated with Sodium Chloride co-treated with Edetic Acid co-treated with ammonium ferrous sulfate co-treated with NADP metabolite co-treated with Enzymes and Coenzymes] results in increased lipid oxidation] which results in increased abundance of Malondialdehyde] (PMID 106178)
- calomel inhibits the reaction [[[Flavin Mononucleotide co-treated with Sodium Chloride co-treated with Edetic Acid co-treated with ammonium ferrous sulfate co-treated with NADP metabolite co-treated with Enzymes and Coenzymes] results in increased lipid oxidation] which results in increased abundance of Malondialdehyde] (PMID 106178)
- [camphene co-treated with geraniol] inhibits the reaction [[nimesulide results in increased lipid oxidation] which results in increased abundance of Malondialdehyde], in Mitochondria, Liver (PMID 22509279)
- [camphene co-treated with geraniol] inhibits the reaction [[nimesulide results in increased lipid oxidation] which results in increased abundance of Malondialdehyde], in Liver, Cytosol (PMID 22509279)
- [Camptothecin results in increased lipid oxidation] which results in increased abundance of Malondialdehyde, in Heart (PMID 25304969)
- [candesartan cilexetil results in decreased lipid oxidation] which results in decreased abundance of Malondialdehyde, in Aorta, Muscle, Smooth, Vascular (PMID 25464244)
- [carbendazim affects lipid oxidation] which results in increased abundance of Malondialdehyde, in Liver (PMID 27268782)
- [carbendazim affects lipid oxidation] which results in increased abundance of Malondialdehyde, in Kidney (PMID 27268782)
- [carbendazim affects lipid oxidation] which results in increased abundance of Malondialdehyde, in Spleen (PMID 27268782)
- [Carbimazole results in increased lipid oxidation] which results in increased abundance of Malondialdehyde, in Epididymis (PMID 38342389)
- [Carbofuran results in increased lipid oxidation] which results in increased abundance of Malondialdehyde, in Liver (PMID 34264070)
- [Carbon Tetrachloride affects lipid oxidation] which results in increased abundance of Malondialdehyde, in Testis (PMID 35236242)
- [Carbon Tetrachloride results in increased lipid oxidation] which results in increased abundance of Malondialdehyde, in Liver (PMID 21360558, 25410024, 25852135)
- carboxymethyl-chitosan inhibits the reaction [[titanium dioxide results in increased lipid oxidation] which results in increased abundance of Malondialdehyde], in Brain (PMID 34874108)
- cardamonin inhibits the reaction [[[Oxygen deficiency co-treated with Blood Glucose deficiency] results in increased lipid oxidation] which results in increased abundance of Malondialdehyde], in Liver (PMID 28966130)
- [Carrageenan results in increased lipid oxidation] which results in increased abundance of Malondialdehyde, in Foot (PMID 34789018)
- carvacrol inhibits the reaction [[Cadmium results in increased lipid oxidation] which results in increased abundance of Malondialdehyde], in Brain (PMID 35316447)
- carvacrol inhibits the reaction [[Mercuric Chloride results in increased lipid oxidation] which results in increased abundance of Malondialdehyde], in Lung (PMID 39105374)
- carvacrol inhibits the reaction [[sodium arsenite results in increased lipid oxidation] which results in increased abundance of Malondialdehyde], in Liver (PMID 39318027)
- [Carvedilol results in decreased lipid oxidation] which results in decreased abundance of Malondialdehyde, in Aorta, Muscle, Smooth, Vascular (PMID 25464244)
- catechol inhibits the reaction [[[Flavin Mononucleotide co-treated with Sodium Chloride co-treated with Edetic Acid co-treated with ammonium ferrous sulfate co-treated with NADP metabolite co-treated with Enzymes and Coenzymes] results in increased lipid oxidation] which results in increased abundance of Malondialdehyde] (PMID 106178)
- CCK protein modified form inhibits the reaction [[Methamphetamine results in increased lipid oxidation] which results in increased abundance of Malondialdehyde], in PC12 Cells (PMID 27565679)
- celastrol inhibits the reaction [[Dextran Sulfate results in increased lipid oxidation] which results in increased abundance of Malondialdehyde], in Colon (PMID 32470352)
- celastrol inhibits the reaction [[Doxorubicin results in increased lipid oxidation] which results in increased abundance of Malondialdehyde], in Heart (PMID 30588110)
- celastrol promotes the reaction [N-(1,2,3,5,6,7-hexahydro-S-indacen-4-ylcarbamoyl)-4-(2-hydroxy-2-propanyl)-2-furansulfonamide inhibits the reaction [[Dextran Sulfate results in increased lipid oxidation] which results in increased abundance of Malondialdehyde]], in Colon (PMID 32470352)
- [Celecoxib results in increased lipid oxidation] which results in increased abundance of Malondialdehyde, in Myocytes, Cardiac, Cells, Cultured, Mitochondria (PMID 34715756)
- [[Ceruletide co-treated with Lipopolysaccharides] results in increased lipid oxidation] which results in increased abundance of Malondialdehyde, in Plasma (PMID 22575522)
- [[Cesium-137 results in increased positive regulation of response to gamma radiation] which results in increased lipid oxidation] which results in increased abundance of Malondialdehyde, in Brain (PMID 35648353)
- [[Cesium-137 results in increased response to gamma radiation] which results in increased lipid oxidation] which results in increased abundance of Malondialdehyde, in Liver (PMID 30311401)
- [Chlorpyrifos affects lipid oxidation] which results in increased abundance of Malondialdehyde, in Liver (PMID 27268782)
- [Chlorpyrifos affects lipid oxidation] which results in increased abundance of Malondialdehyde, in Kidney (PMID 27268782)
- [Chlorpyrifos affects lipid oxidation] which results in increased abundance of Malondialdehyde, in Spleen (PMID 27268782)
- [[Chlorpyrifos co-treated with carbendazim] affects lipid oxidation] which results in increased abundance of Malondialdehyde, in Liver (PMID 27268782)
- [[Chlorpyrifos co-treated with carbendazim] affects lipid oxidation] which results in increased abundance of Malondialdehyde, in Kidney (PMID 27268782)
- [[Chlorpyrifos co-treated with carbendazim] affects lipid oxidation] which results in increased abundance of Malondialdehyde, in Spleen (PMID 27268782)
- [[Chlorpyrifos co-treated with Dimethoate] results in increased lipid oxidation] which results in increased abundance of Malondialdehyde, in Serum (PMID 39419344)
- [Chlorpyrifos results in increased lipid oxidation] which results in increased abundance of Malondialdehyde, in Liver (PMID 29667781)
- [Chlorpyrifos results in increased lipid oxidation] which results in increased abundance of Malondialdehyde, in Serum (PMID 39419344)
- Cholecalciferol inhibits the reaction [[lead acetate results in increased lipid oxidation] which results in increased abundance of Malondialdehyde], in Testis (PMID 34051273)
- [[Cholesterol co-treated with Cholic Acid] results in increased lipid oxidation] which results in increased abundance of Malondialdehyde, in Liver (PMID 30273964)
- [[Cholesterol co-treated with Ergosterol] results in increased lipid oxidation] which results in increased abundance of Malondialdehyde, in Serum (PMID 25833014)
- [Cholesterol results in increased lipid oxidation] which results in increased abundance of Malondialdehyde, in Brain, Microvessels (PMID 30672636)
- [chromium hexavalent ion affects lipid oxidation] which results in increased abundance of Malondialdehyde, in Kidney (PMID 36108929)
- [chromium hexavalent ion affects lipid oxidation] which results in increased abundance of Malondialdehyde, in Kidney, Mitochondria (PMID 36108929)
- chrysin inhibits the reaction [[2-amino-1-methyl-6-phenylimidazo(4,5-b)pyridine results in increased lipid oxidation] which results in increased abundance of Malondialdehyde], in Plasma (PMID 10647909)
- chrysin inhibits the reaction [[Colistin results in increased lipid oxidation] which results in increased abundance of Malondialdehyde], in Testis (PMID 30273961)
- chrysin inhibits the reaction [[Thioacetamide results in increased lipid oxidation] which results in increased abundance of Malondialdehyde], in Brain (PMID 30500344)
- [Cilastatin, Imipenem Drug Combination results in increased lipid oxidation] which results in increased abundance of Malondialdehyde, in Testis (PMID 30721722)
- Cilostazol inhibits the reaction [[Cyclophosphamide results in increased lipid oxidation] which results in increased abundance of Malondialdehyde], in Ovary (PMID 32456565)
- cinnamaldehyde inhibits the reaction [[Testosterone results in increased lipid oxidation] which results in increased abundance of Malondialdehyde], in Prostate (PMID 32628957)
- [Ciprofloxacin results in increased lipid oxidation] which results in increased abundance of Malondialdehyde, in Kidney (PMID 25929518)
- [[Cisplatin co-treated with clemizole] results in increased lipid oxidation] which results in increased abundance of Malondialdehyde, in Serum (PMID 37102204)
- [Cisplatin results in increased lipid oxidation] which results in increased abundance of Malondialdehyde, in Corpus Striatum (PMID 26120027)
- [Cisplatin results in increased lipid oxidation] which results in increased abundance of Malondialdehyde, in Kidney (PMID 25382014, 34569348, 39102946)
- [Cisplatin results in increased lipid oxidation] which results in increased abundance of Malondialdehyde, in Testis (PMID 32621855)
- [Cisplatin results in increased lipid oxidation] which results in increased abundance of Malondialdehyde, in Serum (PMID 30368973, 37102204)
- [Cisplatin results in increased lipid oxidation] which results in increased abundance of Malondialdehyde, in Myoblasts, Cardiac, Cell Line (PMID 33952797)
- [Cisplatin results in increased lipid oxidation] which results in increased abundance of Malondialdehyde, in Ovary (PMID 36567042)
- [Cisplatin results in increased lipid oxidation] which results in increased abundance of Malondialdehyde, in Liver (PMID 33832332, 34151639)
- [citronellal results in decreased lipid oxidation] which results in decreased abundance of Malondialdehyde, in Liver (PMID 22446600)
- clemizole inhibits the reaction [[Cisplatin results in increased lipid oxidation] which results in increased abundance of Malondialdehyde], in Serum (PMID 37102204)
- cobaltiprotoporphyrin inhibits the reaction [[Dietary Fats results in increased lipid oxidation] which results in increased abundance of Malondialdehyde], in Serum (PMID 25959017)
- [cobaltiprotoporphyrin results in increased lipid oxidation] which results in increased abundance of Malondialdehyde, in Spleen (PMID 23525258)
- cobaltous chloride inhibits the reaction [[[Flavin Mononucleotide co-treated with Sodium Chloride co-treated with Edetic Acid co-treated with ammonium ferrous sulfate co-treated with NADP metabolite co-treated with Enzymes and Coenzymes] results in increased lipid oxidation] which results in increased abundance of Malondialdehyde] (PMID 106178)
- [cobaltous chloride results in increased lipid oxidation] which results in increased abundance of Malondialdehyde, in Cerebrum (PMID 23857379)
- [cobaltous chloride results in increased lipid oxidation] which results in increased abundance of Malondialdehyde, in Cerebellum (PMID 23857379)
- [cobaltous chloride results in increased lipid oxidation] which results in increased abundance of Malondialdehyde, in Kidney (PMID 21507616)
- [cobaltous chloride results in increased lipid oxidation] which results in increased abundance of Malondialdehyde, in Hippocampus (PMID 30551423)
- coenzyme Q10 inhibits the reaction [[Cisplatin results in increased lipid oxidation] which results in increased abundance of Malondialdehyde], in Kidney (PMID 25382014)
- coenzyme Q10 inhibits the reaction [[Dichlorvos results in increased lipid oxidation] which results in increased abundance of Malondialdehyde], in Liver, Subcellular Fractions (PMID 29143438)
- coenzyme Q10 inhibits the reaction [[Lipopolysaccharides results in increased lipid oxidation] which results in increased abundance of Malondialdehyde], in Brain (PMID 11401418)
- coenzyme Q10 inhibits the reaction [[Methotrexate results in increased lipid oxidation] which results in increased abundance of Malondialdehyde], in Ovary (PMID 33745333)
- coenzyme Q10 inhibits the reaction [[Methotrexate results in increased lipid oxidation] which results in increased abundance of Malondialdehyde], in Uterus (PMID 33745333)
- coenzyme Q10 inhibits the reaction [[Oxygen results in increased lipid oxidation] which results in increased abundance of Malondialdehyde], in Liver (PMID 35212449)
- Colchicine inhibits the reaction [[Uric Acid results in increased lipid oxidation] which results in increased abundance of Malondialdehyde], in Serum (PMID 37555854)
- Colforsin inhibits the reaction [[Carbon Tetrachloride results in increased lipid oxidation] which results in increased abundance of Malondialdehyde], in Liver (PMID 27590029)
- [Colistin results in increased lipid oxidation] which results in increased abundance of Malondialdehyde, in Testis (PMID 30273961)
- [Colistin results in increased lipid oxidation] which results in increased abundance of Malondialdehyde, in Kidney (PMID 33882723)
- [Copper results in increased lipid oxidation] which results in increased abundance of Malondialdehyde, in Uterus (PMID 30556269)
- [Copper Sulfate results in increased lipid oxidation] which results in increased abundance of Malondialdehyde, in Kidney (PMID 30431687)
- CSF3 protein inhibits the reaction [[Acetaminophen results in increased lipid oxidation] which results in increased abundance of Malondialdehyde], in Liver (PMID 33882750)
- cupric chloride inhibits the reaction [[[Flavin Mononucleotide co-treated with Sodium Chloride co-treated with Edetic Acid co-treated with ammonium ferrous sulfate co-treated with NADP metabolite co-treated with Enzymes and Coenzymes] results in increased lipid oxidation] which results in increased abundance of Malondialdehyde] (PMID 106178)
- [cupric nitrilotriacetate results in increased lipid oxidation] which results in increased abundance of Malondialdehyde, in Liver (PMID 36305384)
- [cupric nitrilotriacetate results in increased lipid oxidation] which results in increased abundance of Malondialdehyde, in Kidney (PMID 36305384)
- Curcumin analog inhibits the reaction [[Copper Sulfate results in increased lipid oxidation] which results in increased abundance of Malondialdehyde], in Kidney (PMID 30431687)
- Curcumin analog inhibits the reaction [[Rotenone results in increased lipid oxidation] which results in increased abundance of Malondialdehyde], in Dopaminergic Neurons, Cell Line (PMID 27535828)
- Curcumin inhibits the reaction [[Copper Sulfate results in increased lipid oxidation] which results in increased abundance of Malondialdehyde], in Kidney (PMID 30431687)
- Curcumin inhibits the reaction [[Diclofenac results in increased lipid oxidation] which results in increased abundance of Malondialdehyde], in Stomach (PMID 28733234)
- Curcumin inhibits the reaction [[Diclofenac results in increased lipid oxidation] which results in increased abundance of Malondialdehyde], in Intestine, Small (PMID 28733234)
- Curcumin inhibits the reaction [[Doxorubicin results in increased lipid oxidation] which results in increased abundance of Malondialdehyde], in Heart (PMID 29315967)
- Curcumin inhibits the reaction [[Fenitrothion affects lipid oxidation] which results in increased abundance of Malondialdehyde], in Liver (PMID 34802538)
- Curcumin inhibits the reaction [[Fenitrothion affects lipid oxidation] which results in increased abundance of Malondialdehyde], in Kidney (PMID 34802538)
- Curcumin inhibits the reaction [[Ketamine results in increased lipid oxidation] which results in increased abundance of Malondialdehyde], in PC12 Cells (PMID 36305173)
- Curcumin inhibits the reaction [[Ketamine results in increased lipid oxidation] which results in increased abundance of Malondialdehyde], in Cerebral Cortex (PMID 36305173)
- Curcumin inhibits the reaction [[Ketamine results in increased lipid oxidation] which results in increased abundance of Malondialdehyde], in Hippocampus (PMID 36305173)
- Curcumin inhibits the reaction [[Rotenone results in increased lipid oxidation] which results in increased abundance of Malondialdehyde], in Dopaminergic Neurons, Cell Line (PMID 27535828)
- Curcumin inhibits the reaction [[Tartrazine results in increased lipid oxidation] which results in increased abundance of Malondialdehyde], in Liver (PMID 28239801)
- Curcumin inhibits the reaction [[Thioacetamide results in increased lipid oxidation] which results in increased abundance of Malondialdehyde], in Liver (PMID 32718261)
- [Curcumin results in decreased lipid oxidation] which results in decreased abundance of Malondialdehyde, in Heart (PMID 29315967)
- cyclopamine inhibits the reaction [hyperoside inhibits the reaction [[Hydrogen Peroxide results in increased lipid oxidation] which results in increased abundance of Malondialdehyde]], in Granulosa Cells, Cells, Cultured (PMID 31326407)
- [Cyclophosphamide results in increased lipid oxidation] which results in increased abundance of Malondialdehyde, in Ovary (PMID 32456565)
- [Cyclophosphamide results in increased lipid oxidation] which results in increased abundance of Malondialdehyde, in Kidney (PMID 36198566)
- [Cyclophosphamide results in increased lipid oxidation] which results in increased abundance of Malondialdehyde, in Hepatic Stellate Cells, Cell Line, Transformed (PMID 38740238)
- Cyclosporine inhibits the reaction [[Acetic Acid results in increased lipid oxidation] which results in increased abundance of Malondialdehyde], in Colon (PMID 26276312)
- [Cyclosporine results in increased lipid oxidation] which results in increased abundance of Malondialdehyde, in Kidney (PMID 29975447)
- [cyfluthrin results in increased lipid oxidation] which results in increased abundance of Malondialdehyde, in Testis (PMID 36515635)
- [cyhalothrin results in increased lipid oxidation] which results in increased abundance of Malondialdehyde, in Spleen (PMID 26645134)
- [cypermethrin results in increased lipid oxidation] which results in increased abundance of Malondialdehyde, in Lung (PMID 35876585)
- [cypermethrin results in increased lipid oxidation] which results in increased expression of Malondialdehyde, in Testis (PMID 35102696)
- dapagliflozin inhibits the reaction [[Arsenic Trioxide results in increased lipid oxidation] which results in increased abundance of Malondialdehyde], in Liver (PMID 38070468)
- dapagliflozin inhibits the reaction [[Colistin results in increased lipid oxidation] which results in increased abundance of Malondialdehyde], in Kidney (PMID 33882723)
- dapagliflozin inhibits the reaction [[[Streptozocin co-treated with Fructose] results in increased lipid oxidation] which results in increased abundance of Malondialdehyde], in Kidney (PMID 30551545)
- dapagliflozin inhibits the reaction [[Streptozocin results in increased lipid oxidation] which results in increased abundance of Malondialdehyde], in Serum (PMID 37352119)
- [decabromobiphenyl ether results in increased lipid oxidation] which results in increased abundance of Malondialdehyde, in Thyroid Gland (PMID 30844666)
- [decabromodiphenyl ethane results in increased lipid oxidation] which results in increased abundance of Malondialdehyde, in Thyroid Gland (PMID 30844666)
- [decamethrin results in increased lipid oxidation] which results in increased abundance of Malondialdehyde, in Brain (PMID 26013673)
- Deferoxamine inhibits the reaction [[Cadmium results in increased lipid oxidation] which results in increased abundance of Malondialdehyde], in Kidney, Cell Line, Transformed (PMID 39025289)
- Deferoxamine inhibits the reaction [[Copper Sulfate results in increased lipid oxidation] which results in increased abundance of Malondialdehyde], in Kidney (PMID 30431687)
- [Deoxycholic Acid results in increased lipid oxidation] which results in increased abundance of Malondialdehyde, in Colon, Intestinal Mucosa (PMID 6438153)
- [Dexamethasone affects lipid oxidation] which results in increased abundance of Malondialdehyde, in Liver (PMID 35866224)
- Dexamethasone inhibits the reaction [[lipopolysaccharide, Escherichia coli O111 B4 results in increased lipid oxidation] which results in increased abundance of Malondialdehyde], in Heart (PMID 26089034)
- Dexamethasone inhibits the reaction [[Tobacco Smoke Pollution results in increased lipid oxidation] which results in increased abundance of Malondialdehyde], in Lung (PMID 32812458)
- Dexamethasone promotes the reaction [Losartan inhibits the reaction [[Tobacco Smoke Pollution results in increased lipid oxidation] which results in increased abundance of Malondialdehyde]], in Lung (PMID 32812458)
- [Dexamethasone results in increased lipid oxidation] which results in increased abundance of Malondialdehyde, in Femur (PMID 28363435)
- [Dextran Sulfate results in increased lipid oxidation] which results in increased abundance of Malondialdehyde, in Colon (PMID 32470352)
- diallyl disulfide inhibits the reaction [[Ethanol results in increased lipid oxidation] which results in increased abundance of Malondialdehyde], in Stomach (PMID 24972622)
- diallyl trisulfide inhibits the reaction [[[Oxygen deficiency co-treated with Glucose deficiency] results in increased lipid oxidation] which results in increased abundance of Malondialdehyde], in Neural Stem Cells, Cell Line, Tumor (PMID 25896937)
- diaoxinxuekang inhibits the reaction [[Dietary Fats results in increased lipid oxidation] which results in increased abundance of Malondialdehyde], in Liver (PMID 37648050)
- [Dibutyl Phthalate results in increased lipid oxidation] which results in increased abundance of Malondialdehyde, in Testis (PMID 25172463)
- Dichlorodiphenyl Dichloroethylene promotes the reaction [[Dietary Fats results in increased lipid oxidation] which results in increased abundance of Malondialdehyde], in Liver (PMID 31022254)
- [Dichlorodiphenyl Dichloroethylene results in increased lipid oxidation] which results in increased abundance of Malondialdehyde, in Liver (PMID 30575243, 31022254)
- [Dichlorodiphenyl Dichloroethylene results in increased lipid oxidation] which results in increased abundance of Malondialdehyde, in Kidney (PMID 30575243)
- [Dichlorvos results in increased lipid oxidation] which results in increased abundance of Malondialdehyde, in Liver (PMID 39733793)
- [Dichlorvos results in increased lipid oxidation] which results in increased abundance of Malondialdehyde, in Liver, Subcellular Fractions (PMID 29143438)
- [Diclofenac results in increased lipid oxidation] which results in increased abundance of Malondialdehyde, in Stomach (PMID 28733234)
- [Diclofenac results in increased lipid oxidation] which results in increased abundance of Malondialdehyde, in Intestine, Small (PMID 28733234)
- [[Dietary Fats co-treated with Ethanol] results in increased lipid oxidation] which results in increased abundance of Malondialdehyde, in Hippocampus (PMID 30372842)
- [Dietary Fats results in increased lipid oxidation] which results in increased abundance of Malondialdehyde, in Serum (PMID 25959017, 39265715)
- [Dietary Fats results in increased lipid oxidation] which results in increased abundance of Malondialdehyde, in Muscle, Skeletal, Mitochondria, Muscle (PMID 25686565)
- [Dietary Fats results in increased lipid oxidation] which results in increased abundance of Malondialdehyde, in Islets of Langerhans (PMID 25228148)
- [Dietary Fats results in increased lipid oxidation] which results in increased abundance of Malondialdehyde, in Liver (PMID 30575243, 30643537, 31022254)
- [Dietary Fats results in increased lipid oxidation] which results in increased abundance of Malondialdehyde, in Kidney (PMID 30575243, 34081941, 39828067)
- [Dietary Fats results in increased lipid oxidation] which results in increased abundance of Malondialdehyde, in Hippocampus (PMID 30372842)
- [Dietary Fats results in increased lipid oxidation] which results in increased abundance of Malondialdehyde, in Testis (PMID 32450208)
- [Diethylhexyl Phthalate affects lipid oxidation] which results in increased abundance of Malondialdehyde, in Testis (PMID 36198370)
- [Diethylhexyl Phthalate results in increased lipid oxidation] which results in increased abundance of Malondialdehyde, in Testis (PMID 25882133, 29328408, 32050098)
- [Diethylhexyl Phthalate results in increased lipid oxidation] which results in increased abundance of Malondialdehyde, in Hepatocytes, Cell Line (PMID 35460826)
- [[Diethylnitrosamine co-treated with 2-Acetylaminofluorene] results in increased lipid oxidation] which results in increased abundance of Malondialdehyde, in Liver (PMID 18404532)
- [[Diethylnitrosamine co-treated with Carbon Tetrachloride] results in increased lipid oxidation] which results in increased abundance of Malondialdehyde, in Liver (PMID 33840231)
- [[Diethylnitrosamine co-treated with ferric nitrilotriacetate] results in increased lipid oxidation] which results in increased abundance of Malondialdehyde, in Kidney (PMID 30098279)
- [Dihydralazine results in decreased lipid oxidation] which results in decreased abundance of Malondialdehyde, in Aorta, Muscle, Smooth, Vascular (PMID 25464244)
- [Dimethoate results in increased lipid oxidation] which results in increased abundance of Malondialdehyde, in Testis (PMID 26769589)
- [Dimethoate results in increased lipid oxidation] which results in increased abundance of Malondialdehyde, in Serum (PMID 39419344)
- [dimethoxon results in increased lipid oxidation] which results in increased abundance of Malondialdehyde, in Lung (PMID 26240163)
- Dimethyl Fumarate inhibits the reaction [[Carbon Tetrachloride results in increased lipid oxidation] which results in increased abundance of Malondialdehyde], in Liver (PMID 30703375)
- diosmetin inhibits the reaction [[[Oxygen deficiency co-treated with Blood Glucose deficiency] results in increased lipid oxidation] which results in increased abundance of Malondialdehyde], in Brain (PMID 35191607)
- diosmetin inhibits the reaction [[[Oxygen deficiency co-treated with Glucose deficiency] results in increased lipid oxidation] which results in increased abundance of Malondialdehyde], in PC12 Cells (PMID 35191607)
- Diosmin inhibits the reaction [[Testosterone Propionate results in increased lipid oxidation] which results in increased abundance of Malondialdehyde], in Prostate (PMID 31797688)
